HHV1-ICP0 modulation of interferon production via MORC3 degradation (Human-Herpesvirus)
GO-CAM causal activity model. Organism: Homo sapiens, Human alphaherpesvirus 1 strain 17.

Steps, upstream to downstream:
1. ubiquitin protein ligase activity, enabled by ICP0 [PMID 15247261]
   input: MORC3 [PMID 34759314]
   occurs in: host cell nucleus [PMID 15247261]
   part of: symbiont-mediated suppression of host type I interferon-mediated signaling pathway [PMID 34759314]
   directly negatively regulates (-) step 4 (MORC3 protein-macromolecule adaptor activity) [PMID 15247261]; step 2 (MORC3 DNA binding) [PMID 15247261]
2. DNA binding, enabled by MORC3 [PMID 34759314]
   occurs in: chromatin [PMID 34759314]
   part of: negative regulation of transcription by RNA polymerase II (part of negative regulation of interferon-beta production) [PMID 34759314]
   directly negatively regulates (-) step 3 (IFNB1 cytokine activity) [PMID 34759314]
3. cytokine activity, enabled by IFNB1 [PMID 10556041]
   occurs in: extracellular region [PMID 21873635]
   part of: type I interferon-mediated signaling pathway [PMID 18035482]
4. protein-macromolecule adaptor activity, enabled by MORC3 [PMID 27440897]
   input: PML [PMID 27440897]; double-stranded DNA [PMID 27440897]
   occurs in: PML body [PMID 27440897]
   part of: antiviral innate immune response [PMID 27440897]

Gene products: ICP0, IFNB1, MORC3, PML